EC 2.7.1.150: 1-phosphatidylinositol-3-phosphate 5-kinase (BRENDA) (part 1 of 2)
Reaction: ATP + 1-phosphatidyl-1D-myo-inositol 3-phosphate = ADP + 1-phosphatidyl-1D-myo-inositol 3,5-bisphosphate
Class: Transferases > Transferring phosphorus-containing groups > Phosphotransferases with an alcohol group as acceptor
Synonyms: Fab1, Fab1 phosphatidylinositol 3-phosphate 5-kinase, Fab1/PIKfyve, Fab1p, kinase (phosphorylating), phosphatidylinositol 3-phosphate 5-, More, phosphatidylinositol 3-phosphate 5-kinase, phosphatidylinositol 5-OH kinase, phosphatidylinositol phosphate kinase 3, Phosphatidylinositol-3-phosphate 5-kinase, phosphatidylinositol-3-phosphate-5-kinase PIKfyve, PI(3)P-5-kinase, PI3P 5-kinase, PIKfyve, PIKfyve/Fab1p, PIP5K3, PPK-3, PtdIns(3) 5-kinase, PtdIns(3)P 5-kinase, PtdIns3P 5-kinase, PtdIns3P 5-OH kinase, type III PIP kinase
KEGG pathways: Inositol phosphate metabolism
MetaCyc pathways: 3-phosphoinositide biosynthesis

Cooke, F.T.; Dove, S.K.; McEwen, R.K.; Painter, G.; Holmes, A.B.; Hall, M.N.; Michell, R.H.; Parker, P.J. The stress-activated phosphatidylinositol 3-phosphate 5-kinase Fab1p is essential for vacuole function in S. cerevisiae (1998), Curr. Biol., 8, 1219-1222.
Organisms: Saccharomyces cerevisiae
Natural substrates and products: ATP + 1-phosphatidyl-1D-myo-inositol 3-phosphate -> ADP + 1-phosphatidyl-1D-myo-inositol 3,5-bisphosphate (stress-activated enzyme); ATP + 1-phosphatidyl-1D-myo-inositol 3-phosphate -> ADP + 1-phosphatidyl-1D-myo-inositol 3,5-bisphosphate (essential for vacuole function)
Substrates and products: ATP + 1-phosphatidyl-1D-myo-inositol 3-phosphate -> ADP + 1-phosphatidyl-1D-myo-inositol 3,5-bisphosphate
Metals and ions: Mg2+ (maximal activity at 1.5 mM); Mn2+ (maximal activity at 1.5 mM)

Gary, J.D.; Sato, T.K.; Stefan, C.J.; Bonangelino, C.J.; Weisman, L.S.; Emr, S.D. Regulation of fab1 phosphatidylinositol 3-phosphate 5-kinase pathway by vac7 protein and fig4, a polyphosphoinositide phosphatase family member (2002), Mol. Biol. Cell, 13, 1238-1251.
Organisms: Saccharomyces cerevisiae
Natural substrates and products: ATP + 1-phosphatidyl-1D-myo-inositol 3-phosphate -> ADP + 1-phosphatidyl-1D-myo-inositol 3,5-bisphosphate (generation of 1-phosphatidyl-1D-myo-inositol 3,5-bisphosphate is regulated by Vac7 protein, whereas turnover of 1-phosphatidyl-1D-myo-inositol 3,5-bisphosphate is mediated in part by the Sac1 polyphosphoinositide phosphatase family member Fig4)
Substrates and products: ATP + 1-phosphatidyl-1D-myo-inositol 3-phosphate -> ADP + 1-phosphatidyl-1D-myo-inositol 3,5-bisphosphate

Morishita, M.; Morimoto, F.; Kitamura, K.; Koga, T.; Fukui, Y.; Maekawa, H.; Yamashita, I.; Shimoda, C. Phosphatidylinositol 3-phosphate 5-kinase is required for the cellular response to nutritional starvation and mating pheromone signals in Schizosaccharomyces pombe (2002), Genes Cells, 7, 199-215.
Organisms: Schizosaccharomyces pombe
Natural substrates and products: ATP + 1-phosphatidyl-1D-myo-inositol 3-phosphate -> ADP + 1-phosphatidyl-1D-myo-inositol 3,5-bisphosphate (phosphatidylinositol(3,5)bisphosphate is essential for cellular responses to various stresses and for the mating pheromone signalling under starvation conditions)
Substrates and products: ATP + 1-phosphatidyl-1D-myo-inositol 3-phosphate -> ADP + 1-phosphatidyl-1D-myo-inositol 3,5-bisphosphate

Cooke, F.T. Phosphatidylinositol 3,5-bisphosphate: metabolism and function (2002), Arch. Biochem. Biophys., 407, 143-151.
Organisms: Arabidopsis thaliana, Caenorhabditis elegans, Candida albicans, Drosophila melanogaster, Homo sapiens, Mus musculus, Oryza sativa, Schizosaccharomyces pombe, Saccharomyces cerevisiae
Protein: FAB1 (P34756) (gene FAB1) [Saccharomyces cerevisiae]
Natural substrates and products: ATP + 1-phosphatidyl-1D-myo-inositol 3-phosphate -> ADP + 1-phosphatidyl-1D-myo-inositol 3,5-bisphosphate [Drosophila melanogaster, Homo sapiens, Arabidopsis thaliana, Caenorhabditis elegans, Candida albicans, Oryza sativa]; ATP + 1-phosphatidyl-1D-myo-inositol 3-phosphate -> ADP + 1-phosphatidyl-1D-myo-inositol 3,5-bisphosphate (regulation of 1-phosphatidyl-1D-myo-inositol 3,5-bisphosphate synthesis involving osmotic stress, interleukins, UV radiation, and autophosphorylation, overview) [Mus musculus]; ATP + 1-phosphatidyl-1D-myo-inositol 3-phosphate -> ADP + 1-phosphatidyl-1D-myo-inositol 3,5-bisphosphate (regulation of 1-phosphatidyl-1D-myo-inositol 3,5-bisphosphate synthesis involving osmotic stress, overview) [Schizosaccharomyces pombe]; ATP + 1-phosphatidyl-1D-myo-inositol 3-phosphate -> ADP + 1-phosphatidyl-1D-myo-inositol 3,5-bisphosphate (regulation of 1-phosphatidyl-1D-myo-inositol 3,5-bisphosphate synthesis involving osmotic stress, overview, enzymes hydrolyzing the product are counteracting, overview) [Saccharomyces cerevisiae]; physiological roles of the catalyzed reaction, overview [Schizosaccharomyces pombe, Saccharomyces cerevisiae]
Substrates and products: ATP + 1-phosphatidyl-1D-myo-inositol -> ADP + 1-phosphatidyl-1D-myo-inositol 5-phosphate (recombinant enzyme) [Mus musculus, Schizosaccharomyces pombe]; ATP + 1-phosphatidyl-1D-myo-inositol 3-phosphate -> ADP + 1-phosphatidyl-1D-myo-inositol 3,5-bisphosphate [Mus musculus, Schizosaccharomyces pombe]; ATP + 1-phosphatidyl-1D-myo-inositol 3-phosphate -> ADP + 1-phosphatidyl-1D-myo-inositol 3,5-bisphosphate (preferred substrate) [Saccharomyces cerevisiae]; ATP + 1-phosphatidyl-1D-myo-inositol 4-phosphate -> ADP + 1-phosphatidyl-1D-myo-inositol 4,5-bisphosphate (recombinant enzyme) [Mus musculus, Schizosaccharomyces pombe, Saccharomyces cerevisiae]; substrate specificity in descending order: 1-phosphatidyl-1D-myo-inositol 3-phosphate, 1-phosphatidyl-1D-myo-inositol 4-phosphate, and 1-phosphatidyl-1D-myo-inositol [Schizosaccharomyces pombe]; substrate specificity in descending order: 1-phosphatidyl-1D-myo-inositol 3-phosphate, 1-phosphatidyl-1D-myo-inositol 4-phosphate, and 1-phosphatidyl-1D-myo-inositol, the enzyme also shows lipid kinase activity [Mus musculus]; substrate specificity, the enzyme also shows lipid kinase activity [Saccharomyces cerevisiae]
Activators (+): enzyme synthesis is stimulated by a hyperosmotic shock [Homo sapiens, Schizosaccharomyces pombe, Saccharomyces cerevisiae]; enzyme synthesis is stimulated by a hyperosmotic shock and UV radiation [Mus musculus]
Localisation: enzyme is not localized in the Golgi apparatus, recycling endosomes, or lysosomes [Mus musculus]; vacuole [Saccharomyces cerevisiae]; vesicle [Mus musculus]
Source tissue: adipocyte [Mus musculus]
Post-translational modification: phosphoprotein (the enzyme downregulates its own activity by autophosphorylation) [Mus musculus]
Variants: D2134R (site-directed mutagenesis, in vivo abrogation of lipid kinase activity of the enzyme) [Saccharomyces cerevisiae]; K2059M (site-directed mutagenesis, in vitro abrogation of lipid kinase activity of the enzyme) [Saccharomyces cerevisiae]; FAB1 null mutants possess no phosphatidylinositol 3,5-bisphosphate and shows vacuolar defects, expression of murine enzyme PIKfyve, but of the enzyme from Schizosaccharomyces pombe, can revert the vacuolar defects in vivo, while the enzyme from Schizosaccharomyces pombe can restore catalytic activity in response to hyperosmotic stress [Saccharomyces cerevisiae]
Subunits: the PIPkin type III family enzyme consists of 4 typical domains: the FYVE RING Zn-finger domain, the TCP-I/chaperone-like domain, the PIPkin domain, and the cysteine-rich domain [Schizosaccharomyces pombe, Caenorhabditis elegans, Candida albicans, Oryza sativa, Saccharomyces cerevisiae]; the PIPkin type III family enzyme consists of 4 typical domains: the FYVE RING Zn-finger domain, the TCP-I/chaperone-like domain, the PIPkin domain, and the cysteine-rich domain, the fly enzyme contains additionally a DEP domain [Drosophila melanogaster]; the PIPkin type III family enzyme consists of 4 typical domains: the FYVE RING Zn-finger domain, the TCP-I/chaperone-like domain, the PIPkin domain, and the cysteine-rich domain, the human enzyme contains additionally a DEP domain [Homo sapiens]; the PIPkin type III family enzyme consists of 4 typical domains: the FYVE RING Zn-finger domain, the TCP-I/chaperone-like domain, the PIPkin domain, and the cysteine-rich domain, the mouse enzyme contains additionally a DEP domain [Mus musculus]; the PIPkin type III family enzyme consists of 4 typical domains: the FYVE RING Zn-finger domain, the TCP-I/chaperone-like domain, the PIPkin domain, and the cysteine-rich domain, the the FYVE RING Zn-finger domain is missing in 2 homologues from Arabidopsis thaliana, overview [Arabidopsis thaliana]
Molecular weight: 257000 Da [Saccharomyces cerevisiae]
Cloning: gene FAB1, DNA sequence determination and analysis, functional expression as fusion protein [Saccharomyces cerevisiae]; overexpression of the enzmye fused to EGFP in COS-7 cells [Mus musculus]
Names used: Fab1p [Schizosaccharomyces pombe, Saccharomyces cerevisiae]; the enzyme belongs to the type III PIPkin family [Drosophila melanogaster, Mus musculus, Homo sapiens, Arabidopsis thaliana, Schizosaccharomyces pombe, Caenorhabditis elegans, Candida albicans, Oryza sativa, Saccharomyces cerevisiae]; phosphatidylinositol 5-OH kinase [Drosophila melanogaster, Mus musculus, Homo sapiens, Arabidopsis thaliana, Schizosaccharomyces pombe, Caenorhabditis elegans, Candida albicans, Oryza sativa, Saccharomyces cerevisiae]; PIKfyve [Mus musculus]; PtdIns3P 5-OH kinase [Drosophila melanogaster, Mus musculus, Homo sapiens, Arabidopsis thaliana, Schizosaccharomyces pombe, Caenorhabditis elegans, Candida albicans, Oryza sativa, Saccharomyces cerevisiae]

Dove, S.K.; McEwen, R.K.; Mayes, A.; Hughes, D.C.; Beggs, J.D.; Michell, R.H. Vac14 controls PtdIns(3,5)P2 synthesis and Fab1-dependent protein trafficking to the multivesicular body (2002), Curr. Biol., 12, 885-893.
Organisms: Saccharomyces cerevisiae, Schizosaccharomyces pombe
Natural substrates and products: ATP + 1-phosphatidyl-1D-myo-inositol 3-phosphate -> ADP + 1-phosphatidyl-1D-myo-inositol 3,5-bisphosphate (reaction is essential for retrograde trafficking between the vacuole/lysosome and the late endosome and also for trafficking of some proteins into the vacuole via multivesicular bodies, enzyme synthesis is regulated by vac14 and vac7, 2 upstream activators, physiological roles of the enzyme and regulation mechnaism, overview) [Saccharomyces cerevisiae, Schizosaccharomyces pombe]
Substrates and products: ATP + 1-phosphatidyl-1D-myo-inositol 3-phosphate -> ADP + 1-phosphatidyl-1D-myo-inositol 3,5-bisphosphate [Saccharomyces cerevisiae, Schizosaccharomyces pombe]
Activators (+): enzyme synthesis is stimulated by a hyperosmotic shock [Saccharomyces cerevisiae, Schizosaccharomyces pombe]
Variants: enzyme defect leads to enlarged vacuoles that do not acidify correctly, the defect can be complemented by enzyme overexpression, mutants grow poorly at elevated temperature [Saccharomyces cerevisiae, Schizosaccharomyces pombe]
Names used: Fab1 [Saccharomyces cerevisiae, Schizosaccharomyces pombe]; PtdIns3P 5-kinase [Saccharomyces cerevisiae, Schizosaccharomyces pombe]

Shojaiefard, M.; Strutz-Seebohm, N.; Tavare, J.M.; Seebohm, G.; Lang, F. Regulation of the Na(+), glucose cotransporter by PIKfyve and the serum and glucocorticoid inducible kinase SGK1 (2007), Biochem. Biophys. Res. Commun., 359, 843-847.
Organisms: Homo sapiens
Natural substrates and products: PIKfyve participates in the SGK1-dependent regulation of the Na+, glucose cotransporter SGLT1 (SLC5A1)
Names used: phosphatidylinositol-3-phosphate-5-kinase PIKfyve; PIP5K3

Cabezas, A.; Pattni, K.; Stenmark, H. Cloning and subcellular localization of a human phosphatidylinositol 3-phosphate 5-kinase, PIKfyve/Fab1 (2006), Gene, 371, 34-41.
Organisms: Homo sapiens
Protein: PIKFYVE (Q9Y2I7)
Localisation: endosome (localizes mainly to early endosomes. PIKfyve is distributed in microdomains)
Molecular weight: 237000 Da (calculated from sequence)
Names used: phosphatidylinositol 3-phosphate 5-kinase; PIKfyve

Duex, J.E.; Tang, F.; Weisman, L.S. The Vac14p-Fig4p complex acts independently of Vac7p and couples PI3,5P2 synthesis and turnover (2006), J. Cell Biol., 172, 693-704.
Organisms: Saccharomyces cerevisiae
Natural substrates and products: Fab1p activators, Vac7p and Vac14p, independently regulate Fab1p activity. A maximal increase in the levels of PI3,5P2 requires both Vac7p and the Vac14pFig4p complex
Names used: Fab1p; PI3P 5-kinase

Rutherford, A.C.; Traer, C.; Wassmer, T.; Pattni, K.; Bujny, M.V.; Carlton, J.G.; Stenmark, H.; Cullen, P.J. The mammalian phosphatidylinositol 3-phosphate 5-kinase (PIKfyve) regulates endosome-to-TGN retrograde transport (2006), J. Cell Sci., 119, 3944-3957.
Organisms: Homo sapiens
Localisation: endosome (PIKfyve is predominantly associated with the early endosome, from where it regulates retrograde membrane trafficking to the trans-Golgi-network)
Names used: PIKfyve

Phelan, J.P.; Millson, S.H.; Parker, P.J.; Piper, P.W.; Cooke, F.T. Fab1p and AP-1 are required for trafficking of endogenously ubiquitylated cargoes to the vacuole lumen in S. cerevisiae (2006), J. Cell Sci., 119, 4225-4234.
Organisms: Saccharomyces cerevisiae
Natural substrates and products: ATP + 1-phosphatidyl-1D-myo-inositol 3-phosphate -> ADP + 1-phosphatidyl-1D-myo-inositol 3,5-bisphosphate (Fab1p and AP-1 are required for trafficking of endogenously ubiquitylated cargoes to the vacuole lumen)
Names used: Fab1p

Nicot, A.S.; Fares, H.; Payrastre, B.; Chisholm, A.D.; Labouesse, M.; Laporte, J. The phosphoinositide kinase PIKfyve/Fab1p regulates terminal lysosome maturation in Caenorhabditis elegans (2006), Mol. Biol. Cell, 17, 3062-3074.
Organisms: Caenorhabditis elegans
Natural substrates and products: ATP + 1-phosphatidyl-1D-myo-inositol 3-phosphate; comment, then products: the main function of PPK-3 is to mediate membrane retrieval from matured lysosomes through regulation of PtdIns(3,5)P2. Complete loss of ppk-3 function induces developmental defects characterized by embryonic lethality, whereas partial loss of function leads to growth retardation. At the cellular level, ppk-3 mutants display a striking enlargement of vacuoles positive for lysosome-associated membrane protein 1 in different tissues ADP + 1-phosphatidyl-1D-myo-inositol 3,5-bisphosphate
Substrates and products: ATP + 1-phosphatidyl-1D-myo-inositol 3-phosphate the main function of PPK-3 is to mediate membrane retrieval from matured lysosomes through regulation of PtdIns(3,5)P2. Complete loss of ppk-3 function induces developmental defects characterized by embryonic lethality, whereas partial loss of function leads to growth retardation. At the cellular level, ppk-3 mutants display a striking enlargement of vacuoles positive for lysosome-associated membrane protein 1 in different tissues; products: ADP + 1-phosphatidyl-1D-myo-inositol 3,5-bisphosphate
Names used: phosphatidylinositol phosphate kinase 3; PIKfyve/Fab1p; PPK-3

Rusten, T.E.; Rodahl, L.M.; Pattni, K.; Englund, C.; Samakovlis, C.; Dove, S.; Brech, A.; Stenmark, H. Fab1 phosphatidylinositol 3-phosphate 5-kinase controls trafficking but not silencing of endocytosed receptors (2006), Mol. Biol. Cell, 17, 3989-4001.
Organisms: Drosophila sp. (in: flies)
Natural substrates and products: ATP + 1-phosphatidyl-1D-myo-inositol 3-phosphate -> ADP + 1-phosphatidyl-1D-myo-inositol 3,5-bisphosphate (Fab1 phosphatidylinositol 3-phosphate 5-kinase controls trafficking but not silencing of endocytosed receptors. Drosophila fab1 mutants contain undetectable phosphatidylinositol 3,5-bisphosphate levels, show profound increases in cell and organ size, and die at the pupal stage)
Names used: Fab1 phosphatidylinositol 3-phosphate 5-kinase; Fab1/PIKfyve; PtdIns(3)P 5-kinase

Alesutan, I.S.; Ureche, O.N.; Laufer, J.; Klaus, F.; Zuern, A.; Lindner, R.; Strutz-Seebohm, N.; Tavare, J.M.; Boehmer, C.; Palmada, M.; Lang, U.E.; Seebohm, G.; Lang, F. Regulation of the glutamate transporter EAAT4 by PIKfyve (2010), Cell. Physiol. Biochem., 25, 187-194.
Organisms: Mus musculus
Protein: Pikfyve (Q9Z1T6)
Function: physiological function (in Xenopus oocytes expressing mammalian excitatory amino acid transporter EAAT4, glutamate induces a current which is significantly enhanced by coexpression of isoform PIKfyve and glucocorticoid inducible kinase SGK1. This glutamate-induced current is significantly larger than the current in Xenopus oocytes expressing EAAT4 together with either kinase alone. Coexpression of the inactive SGK1 mutant K127N does not significantly alter glutamate-induced current in EAAT4-expressing Xenopus oocytes and abolishes the stimulation of glutamate-induced current by coexpression of isoform PIKfyve. The stimulating effect of PIKfyve is abrogated by mutation S318A in the SGK consensus sequence of PIKfyve. Coexpression of PIKfyve S318A mutant significantly blunts the stimulating effect of SGK1 on EAAT4 activity)
Variants: S318A (in Xenopus oocytes expressing mammalian excitatory amino acid transporter EAAT4, glutamate induces a current which is significantly enhanced by coexpression of isoform PIKfyve and glucocorticoid inducible kinase SGK1. The stimulating effect of PIKfyve is abrogated by mutation S318A in the SGK consensus sequence of PIKfyve. Coexpression of PIKfyve S318A mutant significantly blunts the stimulating effect of SGK1 on EAAT4 activity)
Names used: PIKfyve; PIP5K3

Bridges, D.; Ma, J.T.; Park, S.; Inoki, K.; Weisman, L.S.; Saltiel, A.R. Phosphatidylinositol 3,5-bisphosphate plays a role in the activation and subcellular localization of mechanistic target of rapamycin 1 (2012), Mol. Biol. Cell, 23, 2955-2962.
Organisms: Mus musculus
Function: physiological function (PIKFYVE knockdown produces a 36% reduction in phosphatidylinositol 3,5-bisphosphate and a 13% increase in phosphatidylinositol 3-phosphate. PIKFYVE and class II phosphatidylinositol 3-kinase PI3K-C2alpha are necessary for activation of the kinase complex mechanistic target of rapamycin mTORC1 and its translocation to the plasma membrane in 3T3-L1 adipocytes. The mTORC1 component Raptor directly interacts with phosphatidylinositol 3,5-bisphosphate)
Source tissue: 3T3-L1 cell

Liu, Y.; Lai, Y.C.; Hill, E.V.; Tyteca, D.; Carpentier, S.; Ingvaldsen, A.; Vertommen, D.; Lantier, L.; Foretz, M.; Dequiedt, F.; Courtoy, P.J.; Erneux, C.; Viollet, B.; Shepherd, P.R.; Tavare, J.M.; Jensen, J.; Rider, M.H. Phosphatidylinositol 3-phosphate 5-kinase (PIKfyve) is an AMPK target participating in contraction-stimulated glucose uptake in skeletal muscle (2013), Biochem. J., 455, 195-206.
Organisms: Didelphis sp., Rattus norvegicus
Protein: gene PIKfyve [Didelphis sp.]; Pikfyve (D3ZYT8) (gene PIKfyve) [Rattus norvegicus]
Natural substrates and products: ATP + 1-phosphatidyl-1D-myo-inositol 3-phosphate -> ADP + 1-phosphatidyl-1D-myo-inositol 3,5-bisphosphate [Didelphis sp., Rattus norvegicus]
Cofactors: ATP [Didelphis sp., Rattus norvegicus]
Metals and ions: Mg2+ (required) [Didelphis sp., Rattus norvegicus]
Inhibitors (-): YM201636 (a selective PIKfyve inhibitor) [Didelphis sp., Rattus norvegicus]
Function: malfunction (enzyme inhibition reduces contraction- and AICAriboside (5-amino-4-imidazolecarboxamide riboside)-stimulated glucose uptake. PIKfyve knockdown in C2C12 myotubes reduced AICAriboside-stimulated glucose transport) [Rattus norvegicus]; physiological function (the enzyme activity is implicated in be involved in contraction/AMPK (AMP-activated protein kinase)-stimulated glucose uptake in skeletal muscle rather than insulin-stimulated glucose uptake. The enzyme is an AMPK substrate whose phosphorylation at Ser307 promotes PIKfyve translocation to endosomes for PtdIns(3,5)P2 synthesis to facilitate GLUT4 (glucose transporter 4) translocation) [Rattus norvegicus]; physiological function (the enzyme activity is required for the stimulation of skeletal muscle glucose uptake by contraction/AMPK activation. In opossum kidney cells, wild-type, but not S307A mutant, PIKfyve is recruited to endosomal vesicles in response to AMPK activation) [Didelphis sp.]
Localisation: membrane [Didelphis sp., Rattus norvegicus]
Source tissue: C2C12 cell [Rattus norvegicus]; epitrochlearis muscle (the enzyme is increased in contracting versus resting muscles) [Rattus norvegicus]; kidney [Didelphis sp.]; myotube [Rattus norvegicus]; skeletal muscle [Didelphis sp., Rattus norvegicus]
Post-translational modification: phosphoprotein (AMP-activated protein kinase stimulates the enzyme by phosphorylation at Ser307 both in vitro and in intact cells) [Didelphis sp., Rattus norvegicus]
Names used: FYVE domain-containing phosphatidylinositol 3-phosphate 5-kinase [Didelphis sp., Rattus norvegicus]; phosphatidylinositol 3-phosphate 5-kinase [Didelphis sp., Rattus norvegicus]; PIKfyve [Didelphis sp., Rattus norvegicus]

Venkatareddy, M.; Verma, R.; Kalinowski, A.; Patel, S.R.; Shisheva, A.; Garg, P. Distinct requirements for vacuolar protein sorting 34 downstream effector phosphatidylinositol 3-phosphate 5-kinase in podocytes versus proximal tubular cells (2016), J. Am. Soc. Nephrol., 27, 2702-2719.
Organisms: Mus musculus
Protein: Pikfyve (Q9Z1T6) (gene PIKfyve)
Natural substrates and products: ATP + 1-phosphatidyl-1D-myo-inositol 3-phosphate -> ADP + 1-phosphatidyl-1D-myo-inositol 3,5-bisphosphate
Cofactors: ATP
Metals and ions: Mg2+ (required)
Function: malfunction (the vacuolation phenotype in cultured Vps34 (EC 2.7.1.137)-deficient podocytes is caused by the absence of a substrate for the Vps34 downstream effector PtdIns 3-phosphate 5-kinase, which phosphorylates Vps34-generated 1-phosphatidyl-1D-myo-inositol 3-phosphate to produce + 1-phosphatidyl-1D-myo-inositol 3,5-bisphosphate. PtdIns 3-phosphate 5-kinase perturbation and 1-phosphatidyl-1D-myo-inositol 3,5-bisphosphate reduction result in massive membrane vacuolation along the endosomal system. Genetic deletion of the enzyme in endocytically active proximal tubular cells results in the development of large cytoplasmic vacuoles caused by arrested endocytic traffic progression at a late-endosome stage, while deletion of the enzyme in glomerular podocytes does not significantly alter the endosomal morphology, even in age 18-month-old mice)
Source tissue: podocyte
Names used: PIKfyve; PtdIns 3-phosphate 5-kinase

Hirano, T.; Munnik, T.; Sato, M.H. Phosphatidylinositol 3-phosphate 5-kinase, FAB1/PIKfyve kinase mediates endosome maturation to establish endosome-cortical microtubule interaction in Arabidopsis (2015), Plant Physiol., 169, 1961-1974.
Organisms: Arabidopsis thaliana
Protein: FAB1B (Q9LUM0) (gene PIKfyve)
Natural substrates and products: ATP + 1-phosphatidyl-1D-myo-inositol 3-phosphate -> ADP + 1-phosphatidyl-1D-myo-inositol 3,5-bisphosphate; TLC measurement of phospholipids in wild-type and FAB1A-GFP-expressing plants, overview
Cofactors: ATP
Metals and ions: Mg2+ (required)
Inhibitors (-): YM201636 (a selective FAB1/PIKfyve inhibitor)
Function: malfunction (a loss of enzyme function causes the release of late endosomal proteins, Ara7, and SNX1 from the endosome membrane. Downregulation of FAB1A/B or YM201636 inhibitor treatment affects the auxin distribution and and alteration of PIN2 localization in root cells. FAB1 knockdown causes relocation of the basal polarity of PIN2 in young root cortical cells); physiological function (the enzyme mediates endosome maturation to establish endosome-cortical microtubule interaction in Arabidopsis thaliana. The enzyme and its product, 1-phosphatidyl-1D-myo-inositol 3,5-bisphosphate, are essential for the maturation process of endosomes to mediate cortical microtubule association of endosomes, thereby controlling proper PIN-FORMED protein trafficking in young cortical and stele cells of root. The enzyme and its product mediate the late endosome maturation by recruiting endosomal effector molecules, Ara7 and SNX1, onto endosomes to establish endosome-cortical microtubule interaction)
Localisation: endosome (the enzyme predominantly localizes on the Sorting Nexin1 (SNX1)-residing late endosomes, the SNX1-positive endosomes); membrane; microtubule (cortical)
Source tissue: root (cortical cell); seedling
Variants: knockdown of FAB1A/B expression
Cloning: gene PIKfyve, recombinant expression of GFP-tagged enzyme in Arabidopsis thaliana plants
Names used: Fab1; FAB1/FYVE finger-containing phosphoinositide kinase; formation of aploid and binucleate cells1/FYVE finger-containing phosphoinositide kinase; phosphatidylinositol 3-phosphate 5-kinase; PIKfyve

Gan, Q.; Wang, X.; Zhang, Q.; Yin, Q.; Jian, Y.; Liu, Y.; Xuan, N.; Li, J.; Zhou, J.; Liu, K.; Jing, Y.; Wang, X.; Yang, C. The amino acid transporter SLC-36.1 cooperates with PtdIns3P 5-kinase to control phagocytic lysosome reformation (2019), J. Cell Biol., 218, 2619-2637 .
Organisms: Caenorhabditis elegans
Protein: ppk-3 (G5ED98)
Natural substrates and products: ATP + 1-phosphatidyl-1D-myo-inositol 3-phosphate -> ADP + 1-phosphatidyl-1D-myo-inositol 3,5-bisphosphate
Substrates and products: ATP + 1-phosphatidyl-1D-myo-inositol 3-phosphate -> ADP + 1-phosphatidyl-1D-myo-inositol 3,5-bisphosphate
Cofactors: ATP
Metals and ions: Mg2+ required
Function: malfunction loss of PPK-3, the Caenorhabditis elegans homologue of the PtdIns3P 5-kinase PIKfyve, causes accumulation of phagolysosomal vacuoles that are defective in phagocytic lysosome reformation (PLR). Loss of slc-36.1 and ppk-3 causes strong defects in autophagic lysosome reformation in adult animals. Ppk-3(n2668) strong loss-of-function mutants embryos contain many vacuolar structures of different sizes, a subset of which are positive for both LAAT-1::GFP and HIS-24::mCh, indicating that they are phagolysosomes. The double mutants of slc-36.1(yq110) with ppk-3(n2668) contain enlarged autolysosomes similar to ppk-3(n2668) single mutants Caenorhabditis elegans; metabolism amino acid transporter SLC-36.1 and PPK-3 function in the same genetic pathway, and they directly interact with one another. The SLC-36.1-PPK-3 axis is essential for autophagic lysosome reformation (ALR); physiological function the phosphatidylinositol 3-phosphate (PtdIns3P) 5-kinase PIKfyve and the lysosomal calcium channel TRPML1 are required for endocytic lysosome reformation. PIKfyve generates phosphatidylinositol 3,5-bisphosphate, which activates TRPML1 to control lysosomal Ca2+ efflux. The SLC-36.1-PPK-3 axis is essential for ALR
Localisation: lysosome; vacuole lysosomal
Source tissue: embryo
Variants: ppk-3(n2668) strong loss-of-function mutants embryos contain many vacuolar structures of different sizes, a subset of which are positive for both LAAT-1::GFP and HIS-24::mCh, indicating that they are phagolysosomes. The double mutant of slc-36.1(yq110) with ppk-3(n2668) contains enlarged autolysosomes similar to ppk-3(n2668) single mutants; S1448L naturally occuring mutation yq24, yq24 mutants exhibit embryonic vacuoles similar to slc-36.1 mutants. Double mutants of yq24 with ced-4(n1162) show neither button-like apoptotic cell corpses nor vacuolar structures. The yq24 embryonic vacuoles are enriched for both LAAT-1::GFP and HIS-24::mCh. Mutant yq24 embryonic vacuoles are phagolysosomes arising from apoptosis
Names used: PIKfyve; PPK-3; PtdIns3P 5-kinase

Bhakt, P.; Shivarathri, R.; Choudhary, D.K.; Borah, S.; Kaur, R. Fluconazole-induced actin cytoskeleton remodeling requires phosphatidylinositol 3-phosphate 5-kinase in the pathogenic yeast Candida glabrata (2018), Mol. Microbiol., 110, 425-443 .
Organisms: [Candida] glabrata
Natural substrates and products: ATP + 1-phosphatidyl-1D-myo-inositol 3-phosphate -> ADP + 1-phosphatidyl-1D-myo-inositol 3,5-bisphosphate
Cofactors: ATP
Metals and ions: Mg2+ (required)
Function: malfunction (CgFAB1 disruption impaires vacuole homeostasis and actin organization, and the F-actin stabilizing compound jasplakinolide rescues azole toxicity in cytoskeleton defective-mutants including the Cgfab1DELTA mutant. The actin depolymerization factor CgCof1 binds to multiple lipids including phosphatidylinositol 3,5-bisphosphate. CgCof1 distribution along with the actin filament-capping protein CgCap2 is altered upon both CgFAB1 disruption and fluconazole exposure. Actin polymerization inhibition renders fluconazole fully and partially fungicidal in azole-susceptible and azole-resistant Candida glabrata clinical isolates, respectively, thereby, underscoring the role of fluconazole-effectuated actin remodeling in azole resistance. MDR genes are activated in the Cgfab1DELTA mutant upon fluconazole exposure. Fluconazole-treated wild-type and Cgfab1DELTA cells display a 1.5fold increased efflux of the MDR pump substrate rhodamine 6G); Gly867 and Gly1870 are required for the functioning of CgFab1; physiological function (enzyme CgFab1 is implicated in azole tolerance through actin network remodeling. CgFab1 is required for vacuole homeostasis. Fluconazole induces actin cytoskeletal depolarization in a CgFab1-dependent manner, in part, through the PI 3,5-bisphosphate [PI(3,5)P2]-binding protein, CgCof1. CgFab1 is involved in response to azole, cell membrane and cell wall stress. Fluconazole-treated wild-type and Cgfab1DELTA cells display a 1.5fold increased efflux of the MDR pump substrate rhodamine 6G)
Localisation: vacuolar membrane
Variants: G1867/1870V (site-directed mutagenesis, the Cgfab1DELTA mutant carrying CgFab1G1867/1870V is sensitive to both azole and metal ion stress); generation of a deletion strain for the CgFAB1 gene, using the homologous recombination-based strategy. The mutant is sensitive to azoles (fluconazole, clotrimazole and ketoconazole), and cell membrane (SDS) and cell wall (caffeine) stressors. The growth of the Cgfab1DELTA mutant is also slightly impaired in the presence of the oxidative stressor, hydrogen peroxide, and at high temperature. MDR genes are activated in the Cgfab1DELTA mutant upon fluconazole exposure
pH optimum: 8 (assay at)
Temperature optimum: 30 °C (assay at)
Cloning: gene CgFAB1, quantitative real-time PCR expression analysis, recombinant expression of C-terminally GFP-tagged enzyme
Names used: CgFab1; phosphatidylinositol 3-phosphate 5-kinase; PI3P-5 kinase

Cobley, D.; Halova, L.; Schauries, M.; Kaczmarek, A.; Franz-Wachtel, M.; Du, W.; Krug, K.; Macek, B.; Petersen, J. Ste12/Fab1 phosphatidylinositol-3-phosphate 5-kinase is required for nitrogen-regulated mitotic commitment and cell size control (2017), PLoS ONE, 12, e0172740 .
Organisms: Schizosaccharomyces pombe, Schizosaccharomyces pombe 972, Schizosaccharomyces pombe ATCC 24843
Protein: fab1 (O59722) [Schizosaccharomyces pombe, Schizosaccharomyces pombe 972, Schizosaccharomyces pombe ATCC 24843]
Natural substrates and products: ATP + 1-phosphatidyl-1D-myo-inositol 3-phosphate -> ADP + 1-phosphatidyl-1D-myo-inositol 3,5-bisphosphate [Schizosaccharomyces pombe, Schizosaccharomyces pombe ATCC 24843, Schizosaccharomyces pombe 972]
Cofactors: ATP [Schizosaccharomyces pombe]
Metals and ions: Mg2+ (required) [Schizosaccharomyces pombe]
Function: malfunction (Ste12PIKFYVE-deficient mutants are unable to advance the cell cycle to reduce cell size after a nitrogen downshift to poor nitrogen (proline) growth conditions. Ste12PIKFYVE mutants have enlarged vacuoles (yeast lysosomes), neither a block to autophagy or mutants that independently have enlarged vacuoles has any impact upon nitrogen control of mitotic commitment. The addition of rapamycin to Ste12PIKFYVE-deficient mutants reduces cell size at division to suggest that Ste12PIKFYVE possibly functions upstream of TORC1. Ste12 mutants display increased Torin1 (TOR inhibitor) sensitivity. No major impact on TORC1 or TORC2 activity is observed in the ste12-deficient mutants. Advancement of cell division is markedly compromised in ste12PIKFYVE.W1037STOP cells as a consequence of a reduction in the efficiency with which mitosis is advanced by the stress. Thus, ste12PIKFYVE-W1037STOP cells are deficient in their nitrogen stress response. Rapamycin rescues both the inability to advance mitosis and reduce cell size at division, suggesting that Ste12 may acts upstream of TORC1. ste12PIKFYVE-W1037STOP autophagy defect is unlikely to account for the inability to control size after nitrogen stress) [Schizosaccharomyces pombe]; physiological function (PIKFYVE is a 1-phosphatidylinositol-3-phosphate 5-kinase that is required for the production of a signalling phospholipid required for vacuole functions and endosome dynamics, phosphatidylinositol-3,5-bisphosphate (PI(3,5)P2). PI(3,5)P2 is reported to be a positive regulator of TORC1 activity on the yeast vacuole, that is required for TORC1 inhibition of autophagy under nutrient-rich conditions. PIKFYVE also regulates cell type-specific activation and localization of mTORC1 in 3T3-L1 adipocytes. In humans, mutations predicted to lead to minor changes in PI(3,5)P2 levels are associated with severe neurological diseases and are implicated in the invasive behaviour of cancer cells. Ste12/Fab1 phosphatidylinositol-3-phosphate 5-kinase is required for nitrogen-regulated mitotic commitment and cell size control. Ste12PIKFYVE is required for nitrogen-stress mediated advancement of mitosis to reduce cell size at division) [Schizosaccharomyces pombe]
Variants: identification of a non-functional ste12PIKFYVE mutant that is unable to invoke the normal advancement of mitotic onset and adjust cell size at division in response to nitrogen stress [Schizosaccharomyces pombe]; W1037stop (gene ste12 next generation sequencing reveals a truncating, premature stop codon at position W1037 of the Ste12PIKFYVE-phosphatidylinositol-3-phosphate 5-kinase. The advancement of cell division is markedly compromised in ste12PIKFYVE. Mutant W1037STOP cells as a consequence of a reduction in the efficiency with which mitosis is advanced by the stress. Thus, ste12PIKFYVE.W1037STOP cells are deficient in their nitrogen stress response. Rapamycin rescues both the inability to advance mitosis and reduce cell size at division, suggesting that Ste12 may acts upstream of TORC1. No significant changes in TORC1 and TORC2 activities are observed in ste12PIKFYVE-W1037STOP mutants. Phenotype, overview) [Schizosaccharomyces pombe]
Cloning: gene ste12, DNA and amino acid sequence determination and analysis [Schizosaccharomyces pombe]
Names used: Fab1 [Schizosaccharomyces pombe]; Phosphatidylinositol-3-phosphate 5-kinase [Schizosaccharomyces pombe]; PIKfyve [Schizosaccharomyces pombe]; Ste12 [Schizosaccharomyces pombe]